Folylpolyglutamate synthase 1 (FOL3, YMR113W, UniProt Q12676); also called Folylpoly-gamma-glutamate synthetase, FPGS, Tetrahydrofolylpolyglutamate synthase, Tetrahydrofolate synthase

Organism: Saccharomyces cerevisiae S288C
EC: 6.3.2.12
Location: Cytoplasm
General function: Involved in tetrahydrofolylpolyglutamate synthase activity
Specific function: Conversion of folates to polyglutamate derivatives

Pathways
tetrahydrofolate biosynthesis (PW002417); Folate biosynthesis (ec00790)

Reactions
7,8-Dihydropteroic acid + Adenosine triphosphate + L-Glutamic acid => ADP + phosphate + hydron + 7,8-dihydrofolate monoglutamate
Adenosine triphosphate + L-Glutamic acid + 7,8-Dihydropteroic acid => phosphate + hydron + ADP + Dihydrofolic acid

Metabolites
Dihydrofolic acid; Adenosine triphosphate; L-Glutamic acid; 7,8-Dihydropteroic acid; 7,8-dihydropteroate; hydron; phosphate; ADP; 7,8-dihydrofolate monoglutamate

Gene Ontology
Function: adenyl nucleotide binding; adenyl ribonucleotide binding; ATP binding; acid-amino acid ligase activity; tetrahydrofolylpolyglutamate synthase activity; catalytic activity; ligase activity; ligase activity, forming carbon-nitrogen bonds; binding; nucleoside binding; purine nucleoside binding
Process: cellular aromatic compound metabolic process; folic acid and derivative metabolic process; folic acid and derivative biosynthetic process; metabolic process; biosynthetic process; cellular metabolic process

References
PMID 9169872, PMID 10799479, PMID 14562095, PMID 14562106